Protein complexes predicted from mass spectrometry experiments, hu.MAP 3.0, confidence level 4 of 6 (1 is the highest)
Organism: Homo sapiens
Each line gives the genes, then the name.

IGFBP1, PLXDC2, ZNF664 -> Complex 09290.1
ZNHIT1, TNFSF13, YEATS4, ACTL6A, H2AZ1, MYCL, NR2C1, MBTD1, VPS72, EPC2, FOXR2, SRCAP, JAZF1, NOPCHAP1, KAT5, EP400, DPCD, ACTR6, BRD8, EPC1, MEAF6, DMAP1, MRGBP, ING3, RUVBL2, RUVBL1, TRRAP -> Complex 09291.1
WDR62, MAPKBP1, MAPKAP1 -> Complex 09292.1
TBC1D3F, SH2B2, ZBTB49, RBM15B, WDR83, RIMS4, ZHX1 -> Complex 09293.1
FLII, LRRFIP1, TCEAL2 -> Complex 09294.1
NBN, FAM219A, RAD50, FBXO10 -> Complex 09295.1
PTGIR, SLC6A8, FZD2 -> Complex 09296.1
NAGA, LAMB3, METRNL, PPT2 -> Complex 09297.1
CST2, P0DTE8, CA6, C10orf53, ZNF491, MUC7 -> Complex 09298.1
ARHGEF35, C16orf96, SHC1, GRB2, SOS2, ARHGEF5, GAREM2, GLS2 -> Complex 09299.1
RIOK3, RBM10, AGGF1, PPIL4, PCNP, RBM17, TRIR, NSRP1, SCAF8 -> Complex 09300.1
PPTC7, RTN4IP1, TRMT2B -> Complex 09301.1
GCA, SRI, TMEM255A, CNGA4 -> Complex 09302.1
C1orf226, NOS1AP, NKAPL, NKAP, MYEF2 -> Complex 09303.1
MVP, DMXL2, EGLN2, COL12A1, C1QTNF6, C1QTNF2, PARP4 -> Complex 09304.1
ZXDB, FBXO38, FBXO30, ARB2A -> Complex 09305.1
GALM, CFAP263 -> Complex 09306.1
B4GALT3, ATP5PD, ATP5MG, STARD3NL, MT-ATP6, ATP5MC1, ATP5F1B, ATP5PF, ATP5PB, ACKR3, ATP5F1A, ATP5F1D, NTSR1, ATP5F1C, ATP5PO, ATP5MC3, ATP5MF, ATP5F1E, KDSR, YIF1B, ZFYVE27, ITPRIPL1, CERS6, RETREG3, SLC35F2, ZDHHC22, SLC43A3, CERS2, ATP5MK, TMEM120A, XYLT2, POMK, GPR108, ATP5IF1, SLC6A5 -> Complex 09307.1
TNNT1, TNNI3 -> Complex 09308.1
ARPC1B, ARPC2, ARPC3, ARPC5, ARPC4, ACTR3, ACTR2, CHURC1, ARPC1A, ARPC5L, ACTR3B -> Complex 09309.1
SLC31A2, SLC1A1, SLC1A4, APOOL, DNAJC19, TVP23C, SLC25A21, SEC61A2, COA3, NUMBL -> Complex 09310.1
TERT, TNRC18, SIN3B, SAP30, PDGFRB, ARID4A, FOXK1, FOXK2, ARID4B, BRMS1L, TGIF2LX, SIN3A, TGIF2, SAP130, ING2, SUDS3, SAP30L, BRMS1, SINHCAF, BAHCC1, ING1 -> Complex 09311.1
SFPQ, EWSR1, NONO, PSPC1 -> Complex 09312.1
F2RL1, HSDL2, TEX2, DNAJB14 -> Complex 09313.1
SHTN1, ARHGAP4, CDC42BPA, CDC42BPG, LURAP1L, FAM167A, TSGA10, ARHGAP35, NYNRIN -> Complex 09314.1
ORC5, ORC2, SARS2, LRWD1 -> Complex 09315.1
LIME1, CALHM2 -> Complex 09316.1
PUM2, STRBP, DICER1 -> Complex 09317.1
TNNT1, TNNI2, PGPEP1 -> Complex 09318.1
GMNN, CCNE2, CDK1, CCNB1, CCNO, CCNE1, CDK2, CKS2, CDKN1B, CDKN1C, CDK3, SKP2, CDK5R1, E2F5, E2F4, MIDEAS -> Complex 09319.1
PDCL2, ACTRT1, ACTRT3, PDCL3 -> Complex 09320.1
GATM, SLC35A5, TMPRSS11E -> Complex 09321.1
SPOP, SFT2D2, XCL1, SPOPL -> Complex 09322.1
TCEA1, IDH2, AARS1, VRK1 -> Complex 09323.1
ATP6V0E1, AQP5, TCIRG1, SERINC2, ATP6V0A2 -> Complex 09324.1
FCHSD2, FASLG, DNMBP, SNX33, SNX9 -> Complex 09325.1
RPIA, WDR5B, ZNRF2, Q96JG8 -> Complex 09326.1
MANBA, ADAM10, PLXNB2, CRLF1, CLSTN1, NXPH4, GBA1, GUSB, ALPI, ALPG, PDIA4, HSP90B1, ARSA, ARSB, NAGA, SMPD1, PAM, IDS, PCSK6, CHRNA5, GALNS, IDUA, PRCP, ECE1, MAN2A2, SERPINH1, SGSH, NAGLU, LAMB2, NOMO3, B4GALNT1, NAAA, MFGE8, MGAT5, ST3GAL4, DNAJC3, ADAM15, LAMB3, FAT1, GANAB, MBTPS1, NOMO1, SGCB, MAN2A1, POFUT4, EOGT, CERCAM, SEL1L3, GALNT18, POGLUT2, ARSK, CD109, OAF, FRAS1, P3H3, CHPF, LARGE2, POMGNT2, SUMF1, POGLUT1, PCSK9, CHST14, PTPRU, P3H4, PCSK5, EXT2, PIGT, FKBP10, ERLEC1, IL17RA, ART5, HS6ST2, DCBLD2, SDF2, LGMN, AGPAT1, CLSTN3, LRFN3, FUCA2, CHID1, CNTNAP3, EDEM3, TOR3A, CHST12, CACNA2D2, CELSR1, UGGT2, CEMIP2, PLXNA1, JAG2, MAN2B2, LOXL2, HYOU1 -> Complex 09327.1
CAPN8, TNF, CAPNS1, CAPN1, CAPN2, FNTB -> Complex 09328.1
SPINK7, ADGRF1, LYPD1 -> Complex 09329.1
